Curated chemical-gene interactions, Comparative Toxicogenomics Database
Organism: Mus musculus

The compound results in increased activity of protein:
- Chrm3 (PMID 15964566)

Interactions in context:
- ABCB11 protein results in increased abundance of the compound (PMID 14570929)
- AHR gene mutant form inhibits the reaction [Tetrachlorodibenzodioxin results in decreased secretion of the compound] (PMID 29452137)
- AHR gene mutant form results in increased secretion of the compound (PMID 32679164)
- the compound inhibits the reaction [sodium arsenite results in decreased expression of AKR1B7 mRNA] (PMID 39232337)
- the compound inhibits the reaction [sodium arsenite results in increased expression of AOC2 mRNA] (PMID 39232337)
- the compound inhibits the reaction [sodium arsenite results in increased expression of CABYR mRNA] (PMID 39232337)
- the compound inhibits the reaction [sodium arsenite results in decreased expression of CCL21A mRNA] (PMID 39232337)
- the compound inhibits the reaction [sodium arsenite results in increased expression of CCNJ mRNA] (PMID 39232337)
- CHRM3 protein results in increased susceptibility to the compound (PMID 15964566)
- the compound inhibits the reaction [sodium arsenite results in increased expression of CSRNP1 mRNA] (PMID 39232337)
- the compound inhibits the reaction [sodium arsenite results in decreased expression of CYBRD1 mRNA] (PMID 39232337)
- the compound inhibits the reaction [sodium arsenite results in increased expression of CYP7A1 mRNA] (PMID 39232337)
- the compound inhibits the reaction [sodium arsenite results in increased expression of DAG1 mRNA] (PMID 39232337)
- the compound inhibits the reaction [sodium arsenite results in increased expression of DUSP8 mRNA] (PMID 39232337)
- the compound inhibits the reaction [sodium arsenite results in increased expression of ESPNL mRNA] (PMID 39232337)
- the compound inhibits the reaction [sodium arsenite results in increased expression of FAM71D mRNA] (PMID 39232337)
- the compound inhibits the reaction [sodium arsenite results in increased activity of GOT1 protein] (PMID 39232337)
- the compound inhibits the reaction [sodium arsenite results in increased activity of GPT protein] (PMID 39232337)
- the compound inhibits the reaction [sodium arsenite results in increased expression of H2AC25 mRNA] (PMID 39232337)
- the compound inhibits the reaction [sodium arsenite results in increased expression of HSPA1A mRNA] (PMID 39232337)
- IL10 gene mutant form results in increased abundance of the compound (PMID 27580383)
- the compound promotes the reaction [Irinotecan results in decreased secretion of IL10 protein] (PMID 26706406)
- the compound inhibits the reaction [sodium arsenite results in increased expression of KCNJ10 mRNA] (PMID 39232337)
- the compound inhibits the reaction [sodium arsenite results in increased expression of LCT mRNA] (PMID 39232337)
- the compound inhibits the reaction [sodium arsenite results in increased expression of MDM2 mRNA] (PMID 39232337)
- the compound inhibits the reaction [sodium arsenite results in increased expression of MEIG1 mRNA] (PMID 39232337)
- the compound inhibits the reaction [sodium arsenite results in increased expression of NOCT mRNA] (PMID 39232337)
- the compound inhibits the reaction [sodium arsenite results in increased expression of NOXRED1 mRNA] (PMID 39232337)
- the compound inhibits the reaction [sodium arsenite results in increased expression of PNPLA1 mRNA] (PMID 39232337)
- the compound inhibits the reaction [sodium arsenite results in decreased expression of PNPLA3 mRNA] (PMID 39232337)
- POR gene mutant form affects the abundance of the compound (PMID 25034404)
- the compound inhibits the reaction [sodium arsenite results in decreased expression of SLC2A4 mRNA] (PMID 39232337)
- SLCO1A1 protein affects the abundance of the compound (PMID 21914718)
- SLCO1A1 protein affects the susceptibility to [Deoxycholic Acid results in increased abundance of the compound] (PMID 21914718)
- the compound inhibits the reaction [sodium arsenite results in decreased expression of TRPM6 mRNA] (PMID 39232337)
- the compound inhibits the reaction [sodium arsenite results in increased expression of TSKU mRNA] (PMID 39232337)
- the compound inhibits the reaction [sodium arsenite results in increased expression of UBAP1L mRNA] (PMID 39232337)
- the compound inhibits the reaction [sodium arsenite results in increased expression of ZBTB47 mRNA] (PMID 39232337)

Effects on cell and tissue processes:
- [Chlorpromazine results in increased bile acid and bile salt transport] which results in increased uptake of the compound, in Liver (PMID 35708773)
- [Cyclosporine affects bile acid and bile salt transport] which results in increased uptake of the compound, in Liver (PMID 35708773)
- [Glyburide affects bile acid and bile salt transport] which results in increased uptake of the compound, in Liver (PMID 35708773)
- [Dexamethasone affects bile acid biosynthetic process] which results in decreased abundance of the compound, in Liver (PMID 29222744)
- [Dexamethasone affects bile acid biosynthetic process] which results in increased abundance of the compound, in Ileum (PMID 29222744)
- [[Dexamethasone co-treated with Ibuprofen] affects bile acid biosynthetic process] which results in decreased abundance of the compound, in Liver (PMID 29222744)
- [[Dexamethasone co-treated with Ibuprofen] affects bile acid biosynthetic process] which results in increased abundance of the compound, in Ileum (PMID 29222744)
- [1-Naphthylisothiocyanate affects bile acid metabolic process] which results in decreased abundance of the compound, in Liver (PMID 32579994, 37348807)
- [1-Naphthylisothiocyanate affects bile acid metabolic process] which results in decreased abundance of the compound, in Bile (PMID 37348807)
- [1-Naphthylisothiocyanate affects bile acid metabolic process] which results in increased abundance of the compound, in Plasma (PMID 32579994, 37348807)
- [1-Naphthylisothiocyanate affects bile acid metabolic process] which results in increased abundance of the compound, in Liver (PMID 32579994)
- [beta-hexachlorocyclohexane affects bile acid metabolic process] which results in increased abundance of the compound, in Gallbladder (PMID 28392238)
- [cryptotanshinone affects bile acid metabolic process] which affects the hydroxylation of the compound, in Microsomes, Liver (PMID 36804361)
- [Dichlorodiphenyl Dichloroethylene affects bile acid metabolic process] which results in increased abundance of the compound, in Gallbladder (PMID 28392238)
- [Ethanol affects bile acid metabolic process] which results in increased abundance of the compound, in Liver (PMID 35429548)
- [Ketoconazole affects bile acid metabolic process] which results in decreased hydroxylation of the compound, in Microsomes, Liver (PMID 36804361)
- [senecionine affects bile acid metabolic process] which results in increased abundance of the compound, in Serum (PMID 38703205)
- SEW2871 inhibits the reaction [[1-Naphthylisothiocyanate affects bile acid metabolic process] which results in decreased abundance of the compound], in Liver (PMID 32579994)
- SEW2871 inhibits the reaction [[1-Naphthylisothiocyanate affects bile acid metabolic process] which results in increased abundance of the compound], in Plasma (PMID 32579994)
- SEW2871 inhibits the reaction [[1-Naphthylisothiocyanate affects bile acid metabolic process] which results in increased abundance of the compound], in Liver (PMID 32579994)
- tectorigenin inhibits the reaction [[1-Naphthylisothiocyanate affects bile acid metabolic process] which results in decreased abundance of the compound], in Bile (PMID 37348807)
- tectorigenin inhibits the reaction [[1-Naphthylisothiocyanate affects bile acid metabolic process] which results in increased abundance of the compound], in Plasma (PMID 37348807)
- [[triptolide co-treated with Lipopolysaccharides] results in increased bile acid metabolic process] which results in increased abundance of the compound, in Serum (PMID 36328986)
- [[Ethinyl Estradiol co-treated with Metformin] results in decreased bile acid secretion] which results in decreased secretion of the compound, in Liver (PMID 34058177)
- [Ethinyl Estradiol results in decreased bile acid secretion] which results in decreased secretion of the compound, in Liver (PMID 34058177)
- [Metformin results in increased bile acid secretion] which results in increased secretion of the compound, in Liver (PMID 34058177)
- [Tetrachlorodibenzodioxin affects bile acid secretion] which results in decreased secretion of the compound, in Bile (PMID 29452137)
- 1-(2-cyano-3,12-dioxooleana-1,9-dien-28-oyl) imidazole inhibits the reaction [[NFE2L2 gene mutant form affects canalicular bile acid transport] which results in decreased abundance of the compound], in Serum (PMID 32738332)
- [1-(2-cyano-3,12-dioxooleana-1,9-dien-28-oyl) imidazole results in increased canalicular bile acid transport] which results in decreased abundance of the compound, in Liver (PMID 32738332)
- [1-(2-cyano-3,12-dioxooleana-1,9-dien-28-oyl) imidazole results in increased canalicular bile acid transport] which results in decreased abundance of the compound, in Serum (PMID 32738332)
- [KEAP1 gene mutant form affects canalicular bile acid transport] which results in decreased abundance of the compound, in Bile (PMID 32738332)
- [NFE2L2 gene mutant form affects canalicular bile acid transport] which results in decreased abundance of the compound, in Serum (PMID 32738332)
- [NFE2L2 gene mutant form affects canalicular bile acid transport] which results in increased abundance of the compound, in Bile (PMID 32738332)
- [2-chloroethyl ethyl sulfide affects metabolic process] which results in increased abundance of the compound, in Plasma (PMID 34534560)
- [Atorvastatin affects regulation of bile acid metabolic process] which results in increased abundance of the compound, in Feces (PMID 25278499)
- [Dextran Sulfate affects regulation of bile acid metabolic process] which results in decreased abundance of the compound, in Bile (PMID 27580383)
- [Dietary Fats results in decreased regulation of bile acid metabolic process] which results in increased abundance of the compound, in Liver (PMID 29382564)
- [Methamphetamine results in decreased regulation of bile acid metabolic process] which results in decreased abundance of the compound, in Cecum (PMID 35688268)
- obeticholic acid inhibits the reaction [[Methamphetamine results in decreased regulation of bile acid metabolic process] which results in decreased abundance of the compound], in Cecum (PMID 35688268)
- [obeticholic acid results in decreased regulation of bile acid metabolic process] which results in increased abundance of the compound, in Cecum (PMID 35688268)
- Streptozocin inhibits the reaction [[Dietary Fats results in decreased regulation of bile acid metabolic process] which results in increased abundance of the compound], in Liver (PMID 29382564)
- [furan affects xenobiotic metabolic process] which results in decreased abundance of the compound, in Liver (PMID 32251705)
- rhodioloside inhibits the reaction [[furan affects xenobiotic metabolic process] which results in decreased abundance of the compound], in Liver (PMID 32251705)

Compound: Taurodeoxycholic Acid (MeSH D013657)
